One subsystem of iSFV_1184, a genome-scale metabolic model of Shigella flexneri 5 str. 8401: 271 reactions and 6 genes (part 1 of 2).

- 2,3-diaminopropionate [extracellular space] <-> 2,3-diaminopropionate [periplasm]. 2,3-diaminopropionate transport via diffusion, encoded by phoE [SFV_0289] or ompF [SFV_0931] or ompN or ompC [SFV_2290]. MetaNetX MNXR94728.
- Meso-2,6-Diaminoheptanedioate [extracellular space] <-> Meso-2,6-Diaminoheptanedioate [periplasm]. Meso-2,6-Diaminoheptanedioate transport via diffusion (extracellular to periplasm), encoded by phoE [SFV_0289] or ompF [SFV_0931] or ompN or ompC [SFV_2290]. MetaNetX MNXR94741.
- (R)-Propane-1,2-diol [extracellular space] <-> (R)-Propane-1,2-diol [periplasm]. (R)-Propane-1,2-diol transport via diffusion (extracellular to periplasm), encoded by phoE [SFV_0289] or ompF [SFV_0931] or ompN or ompC [SFV_2290]. MetaNetX MNXR94683.
- (S)-Propane-1,2-diol [extracellular space] <-> (S)-Propane-1,2-diol [periplasm]. (S)-Propane-1,2-diol transport via diffusion (extracellular to periplasm), encoded by phoE [SFV_0289] or ompF [SFV_0931] or ompN or ompC [SFV_2290]. MetaNetX MNXR94684.
- 2',3'-Cyclic AMP [extracellular space] <-> 2',3'-Cyclic AMP [periplasm]. 23cAMP transport via diffusion (extracellular to periplasm), encoded by phoE [SFV_0289] or ompF [SFV_0931] or ompN or ompC [SFV_2290]. MetaNetX MNXR94718.
- 2',3'-Cyclic CMP [extracellular space] <-> 2',3'-Cyclic CMP [periplasm]. 23cCMP transport via diffusion (extracellular to periplasm), encoded by phoE [SFV_0289] or ompF [SFV_0931] or ompN or ompC [SFV_2290]. MetaNetX MNXR94720.
- 2',3'-Cyclic GMP [extracellular space] <-> 2',3'-Cyclic GMP [periplasm]. 23cGMP transport via diffusion (extracellular to periplasm), encoded by phoE [SFV_0289] or ompF [SFV_0931] or ompN or ompC [SFV_2290]. MetaNetX MNXR94721.
- 2',3'-Cyclic UMP [extracellular space] <-> 2',3'-Cyclic UMP [periplasm]. 23cUMP transport via diffusion (extracellular to periplasm), encoded by phoE [SFV_0289] or ompF [SFV_0931] or ompN or ompC [SFV_2290]. MetaNetX MNXR94726.
- 3-Hydroxypropanoate [extracellular space] <-> 3-Hydroxypropanoate [periplasm]. 3-hydroxypropionate transport via diffusion (extracellular to periplasm), encoded by ompN or ompF [SFV_0931] or ompC [SFV_2290] or phoE [SFV_0289]. Rhea 34951, 34953; MetaNetX MNXR94904.
- 3,4-Dihydroxyphenylacetaldehyde [extracellular space] <-> 3,4-Dihydroxyphenylacetaldehyde [periplasm]. Dihydroxyphenylacetaldehyde transport via diffusion (extracellular to periplasm), encoded by phoE [SFV_0289] or ompF [SFV_0931] or ompN or ompC [SFV_2290]. MetaNetX MNXR94848.
- 3 AMP [extracellular space] <-> 3 AMP [periplasm]. 3AMP transport via diffusion (extracellular to periplasm), encoded by phoE [SFV_0289] or ompF [SFV_0931] or ompN or ompC [SFV_2290]. MetaNetX MNXR94857.
- 3 CMP [extracellular space] <-> 3 CMP [periplasm]. 3CMP transport via diffusion (extracellular to periplasm), encoded by phoE [SFV_0289] or ompF [SFV_0931] or ompN or ompC [SFV_2290]. MetaNetX MNXR94861.
- Guanosine 3 phosphate [extracellular space] <-> Guanosine 3 phosphate [periplasm]. 3GMP transport via diffusion (extracellular to periplasm), encoded by ompF [SFV_0931] or ompN or ompC [SFV_2290] or phoE [SFV_0289]. MetaNetX MNXR94868.
- L-alanine-D-glutamate-meso-2,6-diaminoheptanedioate [extracellular space] <-> L-alanine-D-glutamate-meso-2,6-diaminoheptanedioate [periplasm]. LalaDgluMdap (tripeptide) transport via diffusion (extracellular to periplasm), encoded by phoE [SFV_0289] or ompF [SFV_0931] or ompN or ompC [SFV_2290]. MetaNetX MNXR94971.
- 3 UMP [extracellular space] <-> 3 UMP [periplasm]. 3UMP transport via diffusion (extracellular to periplasm), encoded by phoE [SFV_0289] or ompF [SFV_0931] or ompN or ompC [SFV_2290]. MetaNetX MNXR94983.
- 4-Hydroxyphenylacetaldehyde [extracellular space] <-> 4-Hydroxyphenylacetaldehyde [periplasm]. 4-hydroxyphenylacetaldehyde transport via diffusion (extracellular to periplasm), encoded by phoE [SFV_0289] or ompF [SFV_0931] or ompN or ompC [SFV_2290]. MetaNetX MNXR95017.
- L-alanine-D-glutamate-meso-2,6-diaminoheptanedioate-D-alanine [extracellular space] <-> L-alanine-D-glutamate-meso-2,6-diaminoheptanedioate-D-alanine [periplasm]. LalaDgluMdapDala (pentapeptide) transport via diffusion (extracellular to periplasm), encoded by phoE [SFV_0289] or ompF [SFV_0931] or ompN or ompC [SFV_2290]. MetaNetX MNXR95051.
- 5-Dehydro-D-gluconate [extracellular space] <-> 5-Dehydro-D-gluconate [periplasm]. 5-Dehydro-D-gluconate transport via diffusion (extracellular to periplasm), encoded by phoE [SFV_0289] or ompF [SFV_0931] or ompC [SFV_2290] or ompN. MetaNetX MNXR95067.
- 5-Methylthio-D-ribose [extracellular space] <-> 5-Methylthio-D-ribose [periplasm]. 5-Methylthio-D-ribose transport via proton diffusion (extracellular to periplasm), encoded by ompN or ompF [SFV_0931] or ompC [SFV_2290] or phoE [SFV_0289]. Rhea 34955, 34958; MetaNetX MNXR95091.
- 4-Aminobutanoate [extracellular space] <-> 4-Aminobutanoate [periplasm]. 4-aminobutyrate transport via diffusion (extracellular to periplasm), encoded by phoE [SFV_0289] or ompF [SFV_0931] or ompN or ompC [SFV_2290]. Rhea 35035, 35036; MetaNetX MNXR94993.
- Acetoacetate [extracellular space] <-> Acetoacetate [periplasm]. Acetoacetate transport via diffusion (extracellular to periplasm), encoded by phoE [SFV_0289] or ompF [SFV_0931] or ompN or ompC [SFV_2290]. Rhea 29753, 29752; MetaNetX MNXR95208.
- Acetaldehyde [extracellular space] <-> Acetaldehyde [periplasm]. Acetaldehyde transport via diffusion (extracellular to periplasm), encoded by phoE [SFV_0289] or ompF [SFV_0931] or ompN or ompC [SFV_2290]. MetaNetX MNXR95212.
- N-Acetyl-D-galactosamine 1-phosphate [extracellular space] <-> N-Acetyl-D-galactosamine 1-phosphate [periplasm]. N-acetyl-D-galactosamine 1-phosphate transport via diffusion (extracellular to periplasm), encoded by phoE [SFV_0289] or ompF [SFV_0931] or ompN or ompC [SFV_2290]. MetaNetX MNXR95234.
- N-Acetyl-D-galactosamine [extracellular space] <-> N-Acetyl-D-galactosamine [periplasm]. N-acetyl-D-galactosamine transport via diffusion (extracellular to periplasm), encoded by phoE [SFV_0289] or ompF [SFV_0931] or ompN or ompC [SFV_2290]. MetaNetX MNXR95244.
- N-Acetyl-D-glucosamine 1-phosphate [extracellular space] <-> N-Acetyl-D-glucosamine 1-phosphate [periplasm]. N-acetyl-D-glucosamine 1-phosphate transport via diffusion (extracellular to periplasm), encoded by phoE [SFV_0289] or ompF [SFV_0931] or ompN or ompC [SFV_2290]. MetaNetX MNXR95246.
- O-Acetyl-L-serine [extracellular space] <-> O-Acetyl-L-serine [periplasm]. O-Acetyl-L-serine transport via diffusion (extracellular to periplasm), encoded by ompN or ompC [SFV_2290] or phoE [SFV_0289] or ompF [SFV_0931]. Rhea 29659, 29660; MetaNetX MNXR95416.
- Acetate [extracellular space] <-> Acetate [periplasm]. Acetate transport via diffusion (extracellular to periplasm), encoded by phoE [SFV_0289] or ompF [SFV_0931] or ompN or ompC [SFV_2290]. Rhea 27817, 27814; MetaNetX MNXR95431.
- N-Acetyl-D-glucosamine [extracellular space] <-> N-Acetyl-D-glucosamine [periplasm]. N-Acetyl-D-glucosamine transport via diffusion (extracellular to periplasm), encoded by phoE [SFV_0289] or ompF [SFV_0931] or ompN or ompC [SFV_2290]. MetaNetX MNXR95252.
- Adenine [extracellular space] <-> Adenine [periplasm]. Adenine transport via diffusion (extracellular to periplasm), encoded by phoE [SFV_0289] or ompF [SFV_0931] or ompN or ompC [SFV_2290]. MetaNetX MNXR95445.
- N-Acetyl-D-mannosamine [extracellular space] <-> N-Acetyl-D-mannosamine [periplasm]. N-acetyl-D-mannosamine transport via diffusion (extracellular to periplasm), encoded by phoE [SFV_0289] or ompF [SFV_0931] or ompN or ompC [SFV_2290]. MetaNetX MNXR95277.
- N-Acetylmuramate [extracellular space] -> N-Acetylmuramate [periplasm]. N-acetylmuramate transport via diffusion (extracellular to periplasm), encoded by phoE [SFV_0289] or ompF [SFV_0931] or ompN or ompC [SFV_2290]. MetaNetX MNXR95279.
- Agmatine [extracellular space] <-> Agmatine [periplasm]. Agmatine transport via diffusion (extracellular to periplasm), encoded by phoE [SFV_0289] or ompF [SFV_0931] or ompN or ompC [SFV_2290]. MetaNetX MNXR95556.
- 2-Oxoglutarate [extracellular space] <-> 2-Oxoglutarate [periplasm]. Alpha-ketoglutarate transport via diffusion (extracellular to periplasm), encoded by phoE [SFV_0289] or ompF [SFV_0931] or ompN or ompC [SFV_2290]. MetaNetX MNXR95663.
- D-Alanyl-D-alanine [extracellular space] <-> D-Alanyl-D-alanine [periplasm]. D-alanyl-D-alanine (DalaDala) transport via diffusion (extracellular to periplasm), encoded by phoE [SFV_0289] or ompF [SFV_0931] or ompN or ompC [SFV_2290]. MetaNetX MNXR95679.
- L-Alanine [extracellular space] <-> L-Alanine [periplasm]. L-alanine transport via diffusion (extracellular to periplasm), encoded by phoE [SFV_0289] or ompF [SFV_0931] or ompN or ompC [SFV_2290]. MetaNetX MNXR95706.
- Allantoin [extracellular space] <-> Allantoin [periplasm]. Allantoin transport via diffusion (extracellular to periplasm), encoded by phoE [SFV_0289] or ompF [SFV_0931] or ompN or ompC [SFV_2290]. MetaNetX MNXR95771.
- D-Allose [extracellular space] <-> D-Allose [periplasm]. Allose transport via diffusion (extracellular to periplasm), encoded by phoE [SFV_0289] or ompF [SFV_0931] or ompN or ompC [SFV_2290]. MetaNetX MNXR95776.
- Arbutin [extracellular space] -> Arbutin [periplasm]. Arbutin transport via diffusion (extracellular to periplasm), encoded by ompC [SFV_2290] or ompN or phoE [SFV_0289] or ompF [SFV_0931]. Rhea 35024, 35025; MetaNetX MNXR95933.
- L-Arabinose [extracellular space] <-> L-Arabinose [periplasm]. L-arabinose transport via diffusion (extracellular to periplasm), encoded by phoE [SFV_0289] or ompF [SFV_0931] or ompN or ompC [SFV_2290]. MetaNetX MNXR95913.
- AMP [extracellular space] <-> AMP [periplasm]. AMP transport via diffusion (extracellular to periplasm), encoded by ompC [SFV_2290] or ompF [SFV_0931] or ompN or phoE [SFV_0289]. MetaNetX MNXR95830.
- N-Acetyl-D-glucosamine(anhydrous)N-Acetylmuramic acid [extracellular space] <-> N-Acetyl-D-glucosamine(anhydrous)N-Acetylmuramic acid [periplasm]. GlcNAc-anhMurNAc transport via diffusion (extracellular to periplasm), encoded by phoE [SFV_0289] or ompF [SFV_0931] or ompN or ompC [SFV_2290]. MetaNetX MNXR95839.
- L-Arginine [extracellular space] <-> L-Arginine [periplasm]. L-arginine transport via diffusion (extracellular to periplasm), encoded by phoE [SFV_0289] or ompF [SFV_0931] or ompN or ompC [SFV_2290]. Rhea 32145, 32143; MetaNetX MNXR95951.
- L-Ascorbate [extracellular space] <-> L-Ascorbate [periplasm]. L-ascorbate transport via diffusion (extracellular to periplasm), encoded by phoE [SFV_0289] or ompF [SFV_0931] or ompN or ompC [SFV_2290]. MetaNetX MNXR138070.
- L-Asparagine [extracellular space] <-> L-Asparagine [periplasm]. L-asparagine transport via diffusion (extracellular to periplasm), encoded by phoE [SFV_0289] or ompF [SFV_0931] or ompN or ompC [SFV_2290]. MetaNetX MNXR96069.
- Arsenite [extracellular space] <-> Arsenite [periplasm]. Arsenite transport via diffusion (extracellular to periplasm), encoded by phoE [SFV_0289] or ompF [SFV_0931] or ompN or ompC [SFV_2290]. MetaNetX MNXR96073.
- L-Aspartate [extracellular space] <-> L-Aspartate [periplasm]. L-aspartate transport via diffusion (extracellular to periplasm), encoded by phoE [SFV_0289] or ompF [SFV_0931] or ompN or ompC [SFV_2290]. MetaNetX MNXR96107.
- Cys Gly [extracellular space] <-> Cys Gly [periplasm]. L-Cysteinylglycine transport via diffusion (extracellular to periplasm), encoded by phoE [SFV_0289] or ompF [SFV_0931] or ompN or ompC [SFV_2290]. MetaNetX MNXR96658.
- Choline [extracellular space] <-> Choline [periplasm]. Choline transport via diffusion (extracellular to periplasm), encoded by phoE [SFV_0289] or ompF [SFV_0931] or ompN or ompC [SFV_2290]. Rhea 32753, 32754; MetaNetX MNXR96693.
- N,N'-diacetylchitobiose [extracellular space] <-> N,N'-diacetylchitobiose [periplasm]. Chitobiose transport via diffusion (extracellular to periplasm), encoded by ompC [SFV_2290] or ompF [SFV_0931] or ompN or phoE [SFV_0289]. MetaNetX MNXR138171.
- Citrate [extracellular space] <-> Citrate [periplasm]. Citrate transport via diffusion (extracellular to periplasm), encoded by phoE [SFV_0289] or ompF [SFV_0931] or ompN or ompC [SFV_2290]. Rhea 33184, 33186; MetaNetX MNXR96756.
- D-Carnitine [extracellular space] <-> D-Carnitine [periplasm]. D-carnitine transport via diffusion (extracellular to periplasm), encoded by ompN or ompC [SFV_2290] or ompF [SFV_0931] or phoE [SFV_0289]. Rhea 35067, 35068; MetaNetX MNXR96904.
- Chloride [extracellular space] <-> Chloride [periplasm]. Chloride (Cl-1) transport via diffusion (extracellular to periplasm), encoded by phoE [SFV_0289] or ompF [SFV_0931] or ompN or ompC [SFV_2290]. Rhea 29823, 29824; MetaNetX MNXR96797.
- L-Carnitine [extracellular space] <-> L-Carnitine [periplasm]. L-carnitine transport via diffusion (extracellular to periplasm), encoded by phoE [SFV_0289] or ompF [SFV_0931] or ompN or ompC [SFV_2290]. Rhea 34962, 34960; MetaNetX MNXR96906.
- CMP [extracellular space] <-> CMP [periplasm]. CMP transport via diffusion (extracellular to periplasm), encoded by phoE [SFV_0289] or ompF [SFV_0931] or ompN or ompC [SFV_2290]. MetaNetX MNXR96806.
- Chloramphenicol [extracellular space] <-> Chloramphenicol [periplasm]. Chloramphenicol transport via diffusion (extracellular to periplasm), encoded by ompN or ompC [SFV_2290] or ompF [SFV_0931] or phoE [SFV_0289]. Rhea 35288, 35290; MetaNetX MNXR96808.
- CO2 [extracellular space] <-> CO2 [periplasm]. CO2 transport via diffusion (extracellular to periplasm), encoded by phoE [SFV_0289] or ompF [SFV_0931] or ompN or ompC [SFV_2290]. MetaNetX MNXR96810.
- Cytosine [extracellular space] <-> Cytosine [periplasm]. Cytosine transport via diffusion (extracellular to periplasm), encoded by phoE [SFV_0289] or ompF [SFV_0931] or ompN or ompC [SFV_2290]. MetaNetX MNXR96928.
- Co2+ [extracellular space] <-> Co2+ [periplasm]. Cobalt (Co+2) transport via diffusion (extracellular to periplasm), encoded by phoE [SFV_0289] or ompF [SFV_0931] or ompN or ompC [SFV_2290]. Rhea 28579, 28580; MetaNetX MNXR96821.
- L-Cysteine [extracellular space] <-> L-Cysteine [periplasm]. L-cysteine transport via diffusion (extracellular to periplasm), encoded by phoE [SFV_0289] or ompF [SFV_0931] or ompN or ompC [SFV_2290]. Rhea 29655, 29656; MetaNetX MNXR97029.
- Copper [extracellular space] <-> Copper [periplasm]. Copper (Cu+2) transport via diffusion (extracellular to periplasm), encoded by ompC [SFV_2290] or phoE [SFV_0289] or ompF [SFV_0931] or ompN. Rhea 28705, 28706; MetaNetX MNXR96951.
- Cu+ [extracellular space] <-> Cu+ [periplasm]. Copper (Cu+1) transport via diffusion (extracellular to periplasm), encoded by phoE [SFV_0289] or ompF [SFV_0931] or ompN or ompC [SFV_2290]. MetaNetX MNXR96954.
- Hydrogen cyanide [extracellular space] <-> Hydrogen cyanide [periplasm]. Cyanide transport via diffusion (extracellular to periplasm), encoded by phoE [SFV_0289] or ompF [SFV_0931] or ompN or ompC [SFV_2290]. MetaNetX MNXR96957.
- Cyanate [extracellular space] <-> Cyanate [periplasm]. Cyanate transport via diffusion (extracellular to periplasm), encoded by phoE [SFV_0289] or ompF [SFV_0931] or ompN or ompC [SFV_2290]. MetaNetX MNXR96963.
- Cytidine [extracellular space] <-> Cytidine [periplasm]. Cytidine transport via diffusion (extracellular to periplasm), encoded by phoE [SFV_0289] or ompF [SFV_0931] or ompN or ompC [SFV_2290]. MetaNetX MNXR97043.
- Beta-Alanine [extracellular space] <-> Beta-Alanine [periplasm]. Beta-alanine transport via diffusion (extracellular to periplasm), encoded by phoE [SFV_0289] or ompF [SFV_0931] or ompN or ompC [SFV_2290]. MetaNetX MNXR95682.
- D-Cysteine [extracellular space] <-> D-Cysteine [periplasm]. D-cysteine transport via diffusion (extracellular to periplasm), encoded by phoE [SFV_0289] or ompF [SFV_0931] or ompN or ompC [SFV_2290]. MetaNetX MNXR96997.
- D-Lactate [extracellular space] <-> D-Lactate [periplasm]. D-lactate transport via diffusion (extracellular to periplasm), encoded by phoE [SFV_0289] or ompF [SFV_0931] or ompN or ompC [SFV_2290]. MetaNetX MNXR97840.
- Dihydroxyacetone [extracellular space] <-> Dihydroxyacetone [periplasm]. Dihydroxyacetone transport via diffusion (extracellular to periplasm), encoded by phoE [SFV_0289] or ompF [SFV_0931] or ompN or ompC [SFV_2290]. MetaNetX MNXR97367.
- D-Alanine [extracellular space] <-> D-Alanine [periplasm]. D-Alanine transport via diffusion (extracellular to periplasm), encoded by phoE [SFV_0289] or ompF [SFV_0931] or ompN or ompC [SFV_2290]. MetaNetX MNXR95702.
- DAMP [extracellular space] <-> DAMP [periplasm]. DAMP transport via diffusion (extracellular to periplasm), encoded by phoE [SFV_0289] or ompF [SFV_0931] or ompN or ompC [SFV_2290]. MetaNetX MNXR97136.
- 1,5-Diaminopentane [extracellular space] <-> 1,5-Diaminopentane [periplasm]. 1,5-Diaminopentane transport via diffusion (extracellular to periplasm), encoded by phoE [SFV_0289] or ompF [SFV_0931] or ompN or ompC [SFV_2290]. MetaNetX MNXR97147.
- Decanoate (n-C10:0) [extracellular space] <-> Decanoate (n-C10:0) [periplasm]. Decanoate transport via diffusion (extracellular to periplasm), encoded by phoE [SFV_0289] or ompF [SFV_0931] or ompN or ompC [SFV_2290]. MetaNetX MNXR97181.
- DCMP [extracellular space] <-> DCMP [periplasm]. DCMP transport via diffusion (extracellular to periplasm), encoded by phoE [SFV_0289] or ompF [SFV_0931] or ompN or ompC [SFV_2290]. MetaNetX MNXR97186.
- DIMP C10H12N4O7P [extracellular space] <-> DIMP C10H12N4O7P [periplasm]. DIMP transport via diffusion (extracellular to periplasm), encoded by phoE [SFV_0289] or ompF [SFV_0931] or ompN or ompC [SFV_2290]. MetaNetX MNXR97463.
- Deoxyinosine [extracellular space] <-> Deoxyinosine [periplasm]. Deoxyinosine transport via diffusion (extracellular to periplasm), encoded by phoE [SFV_0289] or ompF [SFV_0931] or ompN or ompC [SFV_2290]. MetaNetX MNXR97466.
- 2-Dehydro-3-deoxy-D-gluconate [extracellular space] <-> 2-Dehydro-3-deoxy-D-gluconate [periplasm]. 2-dehydro-3-deoxy-D-gluconate transport via diffusion (extracellular to periplasm), encoded by ompF [SFV_0931] or ompN or ompC [SFV_2290] or phoE [SFV_0289]. MetaNetX MNXR138208.
- DGMP [extracellular space] <-> DGMP [periplasm]. DGMP transport via diffusion (extracellular to periplasm), encoded by phoE [SFV_0289] or ompF [SFV_0931] or ompN or ompC [SFV_2290]. MetaNetX MNXR97322.
- Deoxyguanosine [extracellular space] <-> Deoxyguanosine [periplasm]. Deoxyguanosine transport via diffusion (extracellular to periplasm), encoded by phoE [SFV_0289] or ompF [SFV_0931] or ompN or ompC [SFV_2290]. MetaNetX MNXR97324.
- Biotin [extracellular space] <-> Biotin [periplasm]. Biotin transport via diffusion (extracellular to periplasm), encoded by ompC [SFV_2290] or ompN or phoE [SFV_0289] or ompF [SFV_0931]. Rhea 28459, 28461; MetaNetX MNXR96333.
- Dimethyl sulfoxide [extracellular space] <-> Dimethyl sulfoxide [periplasm]. Dimethyl sulfoxide transport via diffusion (extracellular to periplasm), encoded by phoE [SFV_0289] or ompF [SFV_0931] or ompN or ompC [SFV_2290]. Rhea 29700, 29701; MetaNetX MNXR97533.
- Dimethyl sulfide [extracellular space] <-> Dimethyl sulfide [periplasm]. Dimethyl sulfide transport via diffusion (extracellular to periplasm), encoded by phoE [SFV_0289] or ompF [SFV_0931] or ompN or ompC [SFV_2290]. MetaNetX MNXR97534.
- Dopamine [extracellular space] <-> Dopamine [periplasm]. Dopamine transport via diffusion (extracellular to periplasm), encoded by phoE [SFV_0289] or ompF [SFV_0931] or ompN or ompC [SFV_2290]. MetaNetX MNXR97758.
- D-Serine [extracellular space] <-> D-Serine [periplasm]. D-serine transport via diffusion (extracellular to periplasm), encoded by phoE [SFV_0289] or ompF [SFV_0931] or ompN or ompC [SFV_2290]. Rhea 29457, 29456; MetaNetX MNXR97799.
- Doxorubicin [extracellular space] <-> Doxorubicin [periplasm]. Doxorubicin transport via diffusion (extracellular to periplasm), encoded by ompN or ompC [SFV_2290] or ompF [SFV_0931] or phoE [SFV_0289]. Rhea 35079, 35081; MetaNetX MNXR97760.
- Butanesulfonate [extracellular space] <-> Butanesulfonate [periplasm]. Butanesulfonate transport via diffusion (extracellular to periplasm), encoded by phoE [SFV_0289] or ompF [SFV_0931] or ompN or ompC [SFV_2290]. MetaNetX MNXR96351.
- DTMP [extracellular space] <-> DTMP [periplasm]. DTMP transport via diffusion (extracellular to periplasm), encoded by phoE [SFV_0289] or ompF [SFV_0931] or ompN or ompC [SFV_2290]. MetaNetX MNXR97806.
- DUMP [extracellular space] <-> DUMP [periplasm]. DUMP transport via diffusion (extracellular to periplasm), encoded by phoE [SFV_0289] or ompF [SFV_0931] or ompN or ompC [SFV_2290]. MetaNetX MNXR97813.
- Butyrate (n-C4:0) [extracellular space] <-> Butyrate (n-C4:0) [periplasm]. Butyrate transport via diffusion (extracellular to periplasm), encoded by phoE [SFV_0289] or ompF [SFV_0931] or ompN or ompC [SFV_2290]. MetaNetX MNXR96352.
- Ethanolamine [extracellular space] <-> Ethanolamine [periplasm]. Ethanolamine transport via diffusion (extracellular), encoded by phoE [SFV_0289] or ompF [SFV_0931] or ompN or ompC [SFV_2290]. Rhea 32750, 32749; MetaNetX MNXR97974.
- Ethanesulfonate [extracellular space] <-> Ethanesulfonate [periplasm]. Ethanesulfonate transport via diffusion (extracellular to periplasm), encoded by phoE [SFV_0289] or ompF [SFV_0931] or ompN or ompC [SFV_2290]. MetaNetX MNXR97978.
- Ethanol [extracellular space] <-> Ethanol [periplasm]. Ethanol transport via diffusion (extracellular to periplasm), encoded by phoE [SFV_0289] or ompF [SFV_0931] or ompN or ompC [SFV_2290]. Rhea 35269, 35267; MetaNetX MNXR97980.
- D-Fructose 6-phosphate [extracellular space] <-> D-Fructose 6-phosphate [periplasm]. Fructose 6-phosphate transport via diffusion (extracellular to periplasm), encoded by phoE [SFV_0289] or ompF [SFV_0931] or ompN or ompC [SFV_2290]. MetaNetX MNXR99076.
- Calcium [extracellular space] <-> Calcium [periplasm]. Calcium (Ca+2) transport via diffusion (extracellular to periplasm) (EC 3.6.3.8), encoded by phoE [SFV_0289] or ompF [SFV_0931] or ompN or ompC [SFV_2290]. Rhea 29671, 29674; MetaNetX MNXR96436.
- Formaldehyde [extracellular space] <-> Formaldehyde [periplasm]. Formaldehyde transport via diffusion (extracellular to periplasm), encoded by phoE [SFV_0289] or ompF [SFV_0931] or ompN or ompC [SFV_2290]. MetaNetX MNXR99238.
- Fe2+ [extracellular space] <-> Fe2+ [periplasm]. Iron (II) transport via diffusion (extracellular to periplasm), encoded by phoE [SFV_0289] or ompF [SFV_0931] or ompN or ompC [SFV_2290]. Rhea 28488, 28487; MetaNetX MNXR99505.
- Formate [extracellular space] <-> Formate [periplasm]. Formate transport via diffusion (extracellular to periplasm), encoded by phoE [SFV_0289] or ompF [SFV_0931] or ompN or ompC [SFV_2290]. Rhea 29681, 29680; MetaNetX MNXR99620.
- Iron (Fe3+) [extracellular space] <-> Iron (Fe3+) [periplasm]. Iron (III) transport via diffusion (extracellular to periplasm), encoded by phoE [SFV_0289] or ompF [SFV_0931] or ompN or ompC [SFV_2290]. Rhea 34973, 34972; MetaNetX MNXR99522.
- Fructoselysine [extracellular space] <-> Fructoselysine [periplasm]. Fructoselysine transporter via diffusion (extracellular), encoded by phoE [SFV_0289] or ompF [SFV_0931] or ompN or ompC [SFV_2290]. Rhea 28457, 28455; MetaNetX MNXR99657.
- D-Fructuronate [extracellular space] <-> D-Fructuronate [periplasm]. D-fructuronate transport via diffusion (extracellular), encoded by phoE [SFV_0289] or ompF [SFV_0931] or ompN or ompC [SFV_2290]. MetaNetX MNXR99659.
- D-Fructose [extracellular space] <-> D-Fructose [periplasm]. D-fructose transport via diffusion (extracellular to periplasm), encoded by phoE [SFV_0289] or ompF [SFV_0931] or ompN or ompC [SFV_2290]. MetaNetX MNXR99663.
- L-Fucose [extracellular space] <-> L-Fucose [periplasm]. L-fucose transport via diffusion (extracellular to periplasm), encoded by phoE [SFV_0289] or ompF [SFV_0931] or ompN or ompC [SFV_2290]. MetaNetX MNXR99704.
- Fumarate [extracellular space] <-> Fumarate [periplasm]. Fumarate transport via diffusion (extracellular to periplasm), encoded by phoE [SFV_0289] or ompF [SFV_0931] or ompN or ompC [SFV_2290]. MetaNetX MNXR99715.
- Fusidic acid [extracellular space] <-> Fusidic acid [periplasm]. Fusidic acid transport via diffusion (extracellular to periplasm), encoded by ompN or ompC [SFV_2290] or ompF [SFV_0931] or phoE [SFV_0289]. Rhea 35106, 35105; MetaNetX MNXR99717.
- D-Glucose 1-phosphate [extracellular space] <-> D-Glucose 1-phosphate [periplasm]. D-glucose 1-phosphate transport via diffusion, encoded by phoE [SFV_0289] or ompF [SFV_0931] or ompN or ompC [SFV_2290]. MetaNetX MNXR99849.
- Sn-Glycero-3-phosphocholine [extracellular space] <-> Sn-Glycero-3-phosphocholine [periplasm]. Glycero-3-phosphocholine transport via diffusion (extracellular to periplasm), encoded by phoE [SFV_0289] or ompF [SFV_0931] or ompN or ompC [SFV_2290]. Rhea 32912, 32911; MetaNetX MNXR99874.
- Sn-Glycero-3-phosphoethanolamine [extracellular space] <-> Sn-Glycero-3-phosphoethanolamine [periplasm]. Glycero-3-phosphoethanolamine transport via diffusion (extracellular to periplasm), encoded by ompF [SFV_0931] or ompN or ompC [SFV_2290] or phoE [SFV_0289]. MetaNetX MNXR99884.
- Glycerophosphoglycerol [extracellular space] <-> Glycerophosphoglycerol [periplasm]. Glycerophoglycerol transport via diffusion (extracellular to periplasm), encoded by phoE [SFV_0289] or ompF [SFV_0931] or ompN or ompC [SFV_2290]. MetaNetX MNXR99886.
- Sn-Glycero-3-phospho-1-inositol [extracellular space] <-> Sn-Glycero-3-phospho-1-inositol [periplasm]. Glycero-3-phospho-1-inositol transport via diffusion (extracellular to periplasm), encoded by phoE [SFV_0289] or ompF [SFV_0931] or ompN or ompC [SFV_2290]. Rhea 32918, 32917; MetaNetX MNXR99888.
- Glycerophosphoserine [extracellular space] <-> Glycerophosphoserine [periplasm]. Glycerophosphserine transport via diffusion (extracellular to periplasm), encoded by phoE [SFV_0289] or ompF [SFV_0931] or ompN or ompC [SFV_2290]. MetaNetX MNXR99893.
- D-Glucose 6-phosphate [extracellular space] <-> D-Glucose 6-phosphate [periplasm]. Glucose 6-phosphate transport via diffusion (extracellular to periplasm), encoded by phoE [SFV_0289] or ompF [SFV_0931] or ompN or ompC [SFV_2290]. MetaNetX MNXR99915.
- Alpha-D-Galactose 1-phosphate [extracellular space] <-> Alpha-D-Galactose 1-phosphate [periplasm]. D-galactose 1-phosphate transport via diffusion (extracellular to periplasm), encoded by phoE [SFV_0289] or ompF [SFV_0931] or ompN or ompC [SFV_2290]. MetaNetX MNXR99923.
- Cadmium [extracellular space] <-> Cadmium [periplasm]. Cadmium (Cd+2) transport via diffusion (extracellular to periplasm), encoded by phoE [SFV_0289] or ompF [SFV_0931] or ompN or ompC [SFV_2290]. Rhea 28709, 28708; MetaNetX MNXR96499.
- Beta D-Galactose [extracellular space] <-> Beta D-Galactose [periplasm]. Beta D-galactose transport via diffusion (extracellular to periplasm), encoded by phoE [SFV_0289] or ompF [SFV_0931] or ompN or ompC [SFV_2290]. MetaNetX MNXR99953.
- L-Galactonate [extracellular space] <-> L-Galactonate [periplasm]. L-galactonate transport via diffusion (extracellular to periplasm), encoded by ompC [SFV_2290] or ompN or ompF [SFV_0931] or phoE [SFV_0289]. MetaNetX MNXR99959.
- D-Glucarate [extracellular space] <-> D-Glucarate [periplasm]. D-glucarate transport via diffusion (extracellular to periplasm), encoded by phoE [SFV_0289] or ompF [SFV_0931] or ompN or ompC [SFV_2290]. Rhea 28477, 28476; MetaNetX MNXR100222.
- D-Glucuronate 1-phosphate [extracellular space] <-> D-Glucuronate 1-phosphate [periplasm]. D-glucuronate 1-phosphate transport via diffusion (extracellular to periplasm), encoded by phoE [SFV_0289] or ompF [SFV_0931] or ompN or ompC [SFV_2290]. MetaNetX MNXR100231.
- D-Galactonate [extracellular space] <-> D-Galactonate [periplasm]. D-galactonate transport via diffusion (extracellular to periplasm), encoded by phoE [SFV_0289] or ompF [SFV_0931] or ompN or ompC [SFV_2290]. MetaNetX MNXR99961.
- D-Glucuronate [extracellular space] <-> D-Glucuronate [periplasm]. D-glucuronat transport via diffusion (extracellular to periplasm), encoded by phoE [SFV_0289] or ompF [SFV_0931] or ompN or ompC [SFV_2290]. MetaNetX MNXR100235.
- D-Galactarate [extracellular space] <-> D-Galactarate [periplasm]. D-galactarte transport via diffusion (extracellular to periplasm), encoded by phoE [SFV_0289] or ompF [SFV_0931] or ompN or ompC [SFV_2290]. Rhea 28478, 28480; MetaNetX MNXR99963.
- D-Glucose [extracellular space] <-> D-Glucose [periplasm]. Glucose transport via diffusion (extracellular to periplasm), encoded by phoE [SFV_0289] or ompF [SFV_0931] or ompN or ompC [SFV_2290]. MetaNetX MNXR100188.
- Galactitol [extracellular space] <-> Galactitol [periplasm]. Galactitol transport via diffusion (extracellular to periplasm), encoded by phoE [SFV_0289] or ompF [SFV_0931] or ompN or ompC [SFV_2290]. Rhea 33146, 33144; MetaNetX MNXR100019.
- D-Galacturonate [extracellular space] <-> D-Galacturonate [periplasm]. D-galacturonate transport via diffusion (extracellular to periplasm), encoded by phoE [SFV_0289] or ompF [SFV_0931] or ompN or ompC [SFV_2290]. MetaNetX MNXR100021.
- D-Galactose [extracellular space] <-> D-Galactose [periplasm]. D-galactose transport via diffusion (extracellular to periplasm), encoded by phoE [SFV_0289] or ompF [SFV_0931] or ompN or ompC [SFV_2290]. Rhea 34918, 34917; MetaNetX MNXR100025.
- D-Glucosamine 6-phosphate [extracellular space] <-> D-Glucosamine 6-phosphate [periplasm]. D-glucosamine 6-phosphate transport via diffusion (extracellular to periplasm), encoded by phoE [SFV_0289] or ompF [SFV_0931] or ompN or ompC [SFV_2290]. MetaNetX MNXR100031.
- D-Glucosamine [extracellular space] <-> D-Glucosamine [periplasm]. D-glucosamine transport via diffusion (extracellular to periplasm), encoded by phoE [SFV_0289] or ompF [SFV_0931] or ompN or ompC [SFV_2290]. MetaNetX MNXR100035.
- L-Glutamine [extracellular space] <-> L-Glutamine [periplasm]. L-glutamine transport via diffusion (extracellular to periplasm), encoded by phoE [SFV_0289] or ompF [SFV_0931] or ompN or ompC [SFV_2290]. MetaNetX MNXR100259.
- Gamma-butyrobetaine [extracellular space] <-> Gamma-butyrobetaine [periplasm]. Gamma-butyrobetaine transport via diffusion (extracellular to periplasm), encoded by phoE [SFV_0289] or ompF [SFV_0931] or ompN or ompC [SFV_2290]. Rhea 32838, 32837; MetaNetX MNXR100053.
- GDP [extracellular space] <-> GDP [periplasm]. GDP transport via diffusion (extracellular to periplasm), encoded by ompN or ompC [SFV_2290] or ompF [SFV_0931] or phoE [SFV_0289]. MetaNetX MNXR100096.
- L-Glutamate [extracellular space] <-> L-Glutamate [periplasm]. L-glutamate transport via diffusion (extracellular to periplasm), encoded by phoE [SFV_0289] or ompF [SFV_0931] or ompN or ompC [SFV_2290]. MetaNetX MNXR100301.
- D-Glyceraldehyde [extracellular space] <-> D-Glyceraldehyde [periplasm]. Glyceraldehyde transport via diffusion (extracellular to periplasm), encoded by phoE [SFV_0289] or ompF [SFV_0931] or ompN or ompC [SFV_2290]. MetaNetX MNXR100311.
- Glycine betaine [extracellular space] <-> Glycine betaine [periplasm]. Glycine betaine transport via diffusion (extracellular to periplasm), encoded by phoE [SFV_0289] or ompF [SFV_0931] or ompN or ompC [SFV_2290]. Rhea 28945, 28944; MetaNetX MNXR100317.
- Glycerol 2-phosphate [extracellular space] <-> Glycerol 2-phosphate [periplasm]. Glycerol-2-phosphate transport via diffusion (extracellular to periplasm), encoded by ompC [SFV_2290] or phoE [SFV_0289] or ompF [SFV_0931] or ompN. MetaNetX MNXR100319.
- Glycerol 3-phosphate [extracellular space] <-> Glycerol 3-phosphate [periplasm]. Glycerol-3-phosphate transport via diffusion (extracellular to periplasm), encoded by phoE [SFV_0289] or ompF [SFV_0931] or ompN or ompC [SFV_2290]. Rhea 34969, 34967; MetaNetX MNXR100308.
- D-Gluconate [extracellular space] <-> D-Gluconate [periplasm]. D-gluconate transport via diffusion (extracellular to periplasm), encoded by phoE [SFV_0289] or ompF [SFV_0931] or ompN or ompC [SFV_2290]. MetaNetX MNXR100210.

Subsystem: Transport, Outer Membrane Porin